VMA1 (SGD:S000002344)
GO-CAM causal activity model. Organism: Saccharomyces cerevisiae S288C.

Annotated activities:
- VMA1 has mRNA binding [high throughput direct assay: PMID 23222640]
- VMA1 acts in vacuolar acidification [mutant phenotype: PMID 29519938]
- VMA1 acts in protein metabolic process [direct assay: PMID 8508780]
- VMA1 has proton-transporting ATPase activity, rotational mechanism [direct assay: PMID 8718887]
Other statements:
- VMA1 (located in fungal-type vacuole membrane) [high throughput direct assay: PMID 26928762]
- VMA1 (part of vacuolar proton-transporting V-type ATPase, V1 domain) [direct assay: PMID 1530931]